The Pseudomonas Exotoxin A (P-ExoA) Family (TC 1.C.73)
======================================================

Transporter Classification Database family. Class 1: Channels/Pores; subclass 1.C: Pore-Forming Toxins (Proteins and Peptides).

Exposure to low endosomal pH during internalization of Pseudomonas exotoxin A (PE) triggers membrane insertion of its translocation domain. This process is a prerequisite for PE translocation to the cytosol where it inactivates protein synthesis. Although hydrophobic helices enable membrane insertion of related bacterial toxins such as diphtheria toxin, the PE translocation domain is devoid of hydrophobic stretches. The structural features triggering acid-induced membrane insertion of PE have recently been elucidated (Méré et al., 2005). At neutral pH, a Trp is buried in a hydrophobic pocket, closed by the smallest α-helix of the translocation domain. Upon acidification, protonation of the Asp that is the N-cap residue of the helix leads to its destabilization, enabling Trp side chain insertion into the endosome membrane (Méré et al., 2005). This tryptophan-based membrane insertion system is similar to the membrane-anchoring mechanism of human annexin-V.

P-ExoA is 613 aas long and consists of 3 structural/functional domains. Domain I binds to the α2-macroglobulin/low density lipoprotein receptor-related protein, enabling internalization via receptor-mediated endocytosis. Domain II then mediates translocation into the cytosol of the entire toxin or of a carboxyl-terminal fragment generated by furin proteolysis and encompassing domain III and most of domain II. Finally, domain III catalyzes the ADP ribosylation of elongation factor 2, thereby inhibiting protein synthesis and killing the cell.

P-ExoA has only one homologue in the current (7/05) NCBI database, a hypothetical exotoxin A from Vibrio cholerae. It is 666 aas long and exhibits 33% identity with P-ExoA throughout almost all of its length. A C-terminal domain (residues 436-502) shows significant sequence similarity (27% identity) with a region (42-167) of diphtheria toxin from C. diphtheriae (TC #1.C.7.1.1) as well as a region (116-239) with 22% identity with a region (314-420) of a putative exported protein from Yersinia species such as Y. pestis (806 aas; AAS62938).